Glyoxylate and dicarboxylate metabolism in Shigella flexneri

Class: Carbohydrate metabolism

Member: KHG/KDPG aldolase, gene SF1860, UniProt P0A958, EC 4.1.3.42, 4.1.2.14
  2-dehydro-3-deoxy-6-phospho-D-gluconate = D-glyceraldehyde 3-phosphate + pyruvate [RHEA:17089]
  (4S)-4-hydroxy-2-oxoglutarate = glyoxylate + pyruvate [RHEA:35639]
  Location: Cytoplasm
  Function: Involved in the degradation of glucose via the Entner-Doudoroff pathway (By similarity). Catalyzes the reversible, stereospecific retro-aldol cleavage of 2-keto-3-deoxy-6-phosphogluconate (KDPG) to pyruvate and D-glyceraldehyde-3-phosphate (By similarity). In addition to its KDPG aldolase activity, catalyzes the reversible cleavage of 2-keto-4-hydroxyglutarate (KHG) to glyoxylate and pyruvate (By similarity). The enzyme is stereoselective for the S-enantiomer of KHG (By similarity). Cleavage of KHG could serve in tricarboxylic acid (TCA) cycle regulation or, when operating in the reverse direction, in the detoxification of glyoxylate (By similarity).
  Evidence for the pathway: by similarity
